One subsystem of sintGEM, a genome-scale metabolic model of Sungouiella intermedia: 8 reactions and 4 genes.

1. 4-hydroxy-L-threonine synthase, EC 4.2.3.1
   4-(phosphonooxy)-L-threonine + H2O => 4-hydroxy-L-threonine + phosphate  (cytoplasm)
   Genes: YCR053W
   Evidence: PMID 8082795
   KEGG R05086; MetaNetX MNXR95024

2. phosphoserine transaminase, EC 2.6.1.52
   3-phospho-hydroxypyruvate + L-glutamate => 2-oxoglutarate + 3-phospho-serine  (cytoplasm)
   Genes: YOR184W
   Evidence: PMID 8017107
   KEGG R04173; MetaNetX MNXR103225

3. pyridoxamine 5'-phosphate oxidase, EC 1.4.3.5
   H2O + oxygen + pyridoxamine 5'-phosphate => ammonium + hydrogen peroxide + pyridoxal 5'-phosphate  (cytoplasm)
   Genes: YBR035C
   MetaNetX MNXR103355

4. pyridoxine 5'-phosphate oxidase, EC 1.4.3.5
   oxygen + pyridoxine 5'-phosphate <=> hydrogen peroxide + pyridoxal 5'-phosphate  (cytoplasm)
   Genes: YBR035C
   KEGG R00278; MetaNetX MNXR102438

5. pyridoxine oxidase, EC 1.4.3.5
   oxygen + pyridoxine => hydrogen peroxide + pyridoxal  (cytoplasm)
   Genes: YBR035C
   KEGG R01711; MetaNetX MNXR103363

6. pyridoxal oxidase, EC 1.4.3.5
   ammonium + 2 H2O + 0.5 oxygen + pyridoxal => 2 hydrogen peroxide + pyridoxamine  (cytoplasm)
   Genes: YBR035C
   MetaNetX MNXR103365

7. threonine synthase, EC 4.2.3.1
   H2O + O-phospho-L-homoserine => L-threonine + phosphate  (cytoplasm)
   Genes: YCR053W
   Evidence: PMID 8082795
   KEGG R01466; MetaNetX MNXR104846

8. pyridoxine kinase, EC 2.7.1.35
   ATP + pyridoxine => ADP + H+ + pyridoxine 5'-phosphate  (cytoplasm)
   Genes: YEL029C
   MetaNetX MNXR103362

Genes: YCR053W, YOR184W, YBR035C, YEL029C

Subsystem: Vitamin B6 metabolism